compound VII [WO2021149692A1]
Type: synthetic organic

Targets:
1. Plasmodium falciparum GPI-anchored wall transfer protein 1 [GWT1] (pIC50 7.5; plasmodium falciparum 3d7; Parasite lactate dehydrogenase (pLDH ) assay following 72 hours in culture)
2. Plasmodium falciparum GPI-anchored wall transfer protein 1 (pIC50 7.4; plasmodium falciparum k1; Parasite lactate dehydrogenase (pLDH ) assay following 72 hours in culture)